EC 3.1.1.68, xylono-1,4-lactonase (SABIO-RK enzyme)
Other names: D-xylono-1,4-lactone lactonohydrolase; xylono-gamma-lactonase; xylonolactonase
Class: Hydrolases > Acting on ester bonds > Carboxylic ester hydrolases

Reactions measured:
- H2O + D-Xylonolactone <-> D-Xylonate
- H2O + D-Xylono-1,4-lactone <-> D-Xylonate